Thujone
KEGG compound C09906
Also called: (-)-3-Isothujone; (-)-3-Thujanone

Properties:
Formula: C10H16O
Exact mass: 152.1201
Mol weight: 152.23

Classification:
Lipids > PR  Prenol lipids > PR01 Isoprenoids > PR0102 C10 isoprenoids (monoterpenes) > PR010212 Bicyclic monoterpenoids
Phytochemical compounds > Terpenoids > Monoterpenoids (C10) > Cyclic monoterpenes

Cross-references:
CAS: 546-80-5
PubChem: 12092
ChEBI: 9577
LIPIDMAPS: LMPR0102120019
KNApSAcK: C00000804 C00034795
NIKKAJI: J6.432G
